RHEA:48616: leukotriene D4 + H2O = leukotriene E4 + glycine

Left side:
- leukotriene D4 [leukotriene D4(1−)]: CHEBI:63166; formula C25H39N2O6S, charge -1; SMILES CCCCC/C=C\C/C=C\C=C\C=C\[C@@H](SC[C@H]([NH3+])C(=O)NCC(=O)[O-])[C@@H](O)CCCC(=O)[O-]
- H2O [water]: CHEBI:15377; formula H2O, charge 0; SMILES O
Right side:
- leukotriene E4 [leukotriene E4(1−)]: CHEBI:57462; formula C23H36NO5S, charge -1; SMILES CCCCC/C=C\C/C=C\C=C\C=C\[C@@H](SC[C@H]([NH3+])C(=O)[O-])[C@@H](O)CCCC(=O)[O-]
- glycine [glycine zwitterion]: CHEBI:57305; formula C2H5NO2, charge 0; SMILES [NH3+]CC(=O)[O-]
Reaction SMILES (left to right): CCCCC/C=C\C/C=C\C=C\C=C\[C@@H](SC[C@H]([NH3+])C(=O)NCC(=O)[O-])[C@@H](O)CCCC(=O)[O-].[H]O[H]>>CCCCC/C=C\C/C=C\C=C\C=C\[C@@H](SC[C@H]([NH3+])C(=O)[O-])[C@@H](O)CCCC(=O)[O-].[NH3+]CC(=O)[O-]
Status: approved, chemically balanced.
Cross-references: Reactome R-HSA-266012.5; MetaCyc RXN66-337; KEGG R05055
Specific form of: an L-aminoacyl-L-amino acid + H2O = 2 an L-alpha-amino acid (RHEA:48940)

Enzymes curated in Swiss-Prot (10 proteins, 7 organisms):
- Homo sapiens (Human): DPEP1, Dipeptidase 1 (P16444; experimental; PMID:2303490, PMID:32325220); DPEP2, Dipeptidase 2 (Q9H4A9; physiological direction left-to-right; experimental; PMID:32325220)
- Mus musculus (Mouse): Dpep1, Dipeptidase 1 (P31428; experimental; PMID:12738806); Dpep2, Dipeptidase 2 (Q8C255; physiological direction left-to-right; experimental; PMID:12738806)
- Bos taurus (Bovine): DPEP1, Dipeptidase 1 (Q3SZM7; by similarity)
- Oryctolagus cuniculus (Rabbit): DPEP1, Dipeptidase 1 (P31429; by similarity)
- Ovis aries (Sheep): DPEP1, Dipeptidase 1 (P43477; by similarity)
- Rattus norvegicus (Rat): Dpep1, Dipeptidase 1 (P31430; by similarity); Dpep2, Dipeptidase 2 (Q5M872; physiological direction left-to-right; by similarity)
- Sus scrofa (Pig): DPEP1, Dipeptidase 1 (P22412; by similarity)

Literature: PMID:12738806, PMID:2768222
